KIN4 and FRK1 regulate peroxisome and vacuole inheritance
Organism: Saccharomyces cerevisiae S288C
Type: Gene Ontology causal activity model
Gene products: FRK1, KIN4

Activities:
1. activity of KIN4 [mutant phenotype: PMID 37509134]
   is causally upstream of or within peroxisome inheritance [mutant phenotype: PMID 37509134]

2. activity of FRK1 [genetic interaction: PMID 37509134]
   is causally upstream of or within peroxisome inheritance [genetic interaction: PMID 37509134]

3. activity of KIN4 [genetic interaction: PMID 37509134]
   is causally upstream of or within vacuole inheritance [genetic interaction: PMID 37509134]

4. activity of FRK1 [genetic interaction: PMID 37509134]
   is causally upstream of or within vacuole inheritance [genetic interaction: PMID 37509134]
Other statements:
- KIN4
- molecular_function
- peroxisome inheritance